Vitamin D metabolism in Homo sapiens
Subsystem of Recon3D flux-consistent model, a genome-scale metabolic model of Homo sapiens, version 3.01. It holds 13 reactions and 2 genes.

reaction | equation | compartment | EC | gene rule | PMID
24R-Vitamin D-25-Hydroxylase (D2) | Oxygen + H+ + NADPH + 25-Hydroxyvitamin D2 => H2O + 24R,25-Dihyoxyvitamin D2 + NADP+ | mitochondrion | - | CYP24A1 | 15358094, 8266831
1-Alpha-Vitamin D-24, 25-Hydroxylase (D2) | Oxygen + 24R,25-Dihyoxyvitamin D2 + H+ + NADPH => H2O + 1-Alpha,24R,25-Trihydroxyvitamin D2 + NADP+ | mitochondrion | - | - | 6974773
24R-Vitamin D-25-Hydroxylase (D3) | Oxygen + H+ + NADPH + Calcidiol => H2O + NADP+ + (24R)-24,25-Dihydroxycalciol | mitochondrion | 1.14.13.126 | CYP24A1 | 15358094, 8266831
1-Alpha-Vitamin D-25-Hydroxylase (D2) | Oxygen + H+ + NADPH + 25-Hydroxyvitamin D2 => H2O + NADP+ + 1-Alpha,25-Dihydroxyvitamin D2 | mitochondrion | - | CYP27B1 | 14671156, 9333115
1-Alpha, 24R, 25-Vitamin D-Hydroxylase (D2) | Oxygen + H+ + NADPH + 1-Alpha,25-Dihydroxyvitamin D2 => H2O + 1-Alpha,24R,25-Trihydroxyvitamin D2 + NADP+ | mitochondrion | - | - | 6974773
1-Alpha-Vitamin D-25-Hydroxylase (D3) | Oxygen + H+ + NADPH + Calcidiol => H2O + NADP+ + Calcitriol | mitochondrion | - | CYP27B1 | 14671156, 9333115
Previtamin D3 Formation | Cholesta-5,7-Dien-3Beta-Ol <=> Previtamin D3 | cytosol | - | - | 6281884
Tachysterol 3 Formation | Previtamin D3 <=> Tachysterol 3 | cytosol | 1.8.1.9 | - | 6281884
Vitamin D3 Formation | Previtamin D3 <=> Calciol | cytosol | - | - | 8392061
RE1303C | Oxygen + H+ + NADPH + Calciol => H2O + Calcidiol + NADP+ | cytosol | 1.11.1.7 | - | 7937829
RE2240 | Oxygen + H+ + Calcidiol + NADPH => H2O + (24R)-24,25-Dihydroxycalciol + NADP+ | cytosol | 1.14.13.126 | - | 12466393, 12485911
1-Alpha Hydroxylation of 25-Hydroxy Vitamin D | Oxygen + H+ + Calcidiol + NADPH => H2O + NADP+ + Calcitriol | cytosol | - | CYP27B1 | 15208365, 11158062, 19667168, 14585316
HMR 2114 | Cholesta-5,7-Dien-3Beta-Ol => Calciol | cytosol | 1.14.99.9 | - | -